Reaction: ATP + 3-Aminobenzoate <-> Diphosphate + 3-Aminobenzoyl-AMP (SABIO-RK)

Aspergillus fumigatus: Acid--amino-acid ligases (peptide synthases) (EC 6.3.2), fmqA (Q4WLW5). Source: Anthranilate-activating modules from fungal nonribosomal peptide assembly lines (PMID 20225828).
  ATP + 3-Aminobenzoate => Diphosphate + 3-Aminobenzoyl-AMP; rate law Michaelis-Menten; recombinant; 25 °C; kcat 0.03867 ± 0.002867 s^-1, concentration(3-Aminobenzoate) 0 to 0.001 M, Km(3-Aminobenzoate) 0.000416 ± 6.9e-05 M, concentration(unknown compound) 5e-06 M, kcat/Km(3-Aminobenzoate) 93.33 M^-1 s^-1, Vmax 2e-11 ± 1.433e-12 mol/s